Reaction: diphosphate (MNXM11) + CO2 (MNXM13) + 2-demethylmenaquinol-9 (MNXM8529) = H(+) (MNXM1) + 1,4-dihydroxy-2-naphthoate (MNXM552) + all-trans-nonaprenyl diphosphate (MNXM741170)
Mass and charge balanced.
Compounds:
- diphosphate (MNXM11; chebi:33019), HO7P2, charge -3, SMILES [H]OP(=O)([O-])OP(=O)([O-])[O-]
- CO2 (MNXM13; chebi:16526), CO2, charge 0, SMILES O=C=O
- 2-demethylmenaquinol-9 (MNXM8529; chebi:84542), C55H80O2, charge 0, SMILES CC(C)=CCC/C(C)=C/CC/C(C)=C/CC/C(C)=C/CC/C(C)=C/CC/C(C)=C/CC/C(C)=C/CC/C(C)=C/CC/C(C)=C/CC1=CC(O)=C2C=CC=CC2=C1O
- H(+) (MNXM1; mnx:PROTON), H, charge 1, SMILES [H+]
- 1,4-dihydroxy-2-naphthoate (MNXM552; chebi:11173), C11H7O4, charge -1, SMILES O=C([O-])C1=C(O)C2=C(C=CC=C2)C(O)=C1
- all-trans-nonaprenyl diphosphate (MNXM741170; chebi:58391), C45H73O7P2, charge -3, SMILES CC(C)=CCC/C(C)=C/CC/C(C)=C/CC/C(C)=C/CC/C(C)=C/CC/C(C)=C/CC/C(C)=C/CC/C(C)=C/CC/C(C)=C/COP(=O)([O-])OP(=O)([O-])[O-]

The same reaction in each source database:
- MetaCyc: all-trans-nonaprenyl diphosphate + 1,4-dihydroxy-2-naphthoate + H+ => demethylmenaquinol-9 + diphosphate + CO2
- Rhea: all-trans-nonaprenyl diphosphate + 1,4-dihydroxy-2-naphthoate + H(+) = 2-demethylmenaquinol-9 + CO2 + diphosphate
- ModelSEED: Solanesyl diphosphate + 1-4-Dihydroxy-2-naphthoate = CO2 + PPi + DMKH2-9

Names: RXN-9204.c; RXN-9204.p; 1,4-dihydroxy-2-naphthoate polyprenyltransferase
EC numbers: 2.5.1.74 (1,4-dihydroxy-2-naphthoate polyprenyltransferase)
Source identifiers: MetaCyc RXN-9204, Rhea 44804, ModelSEED rxn21345, ModelSEED rxn25446
MetaNetX MNXR122703
